hypothetical protein (PA2347)

Organism: Pseudomonas aeruginosa PAO1
Location: Cytoplasmic
General function: oxidation-reduction process, metabolic process
Specific function: flavin adenine dinucleotide binding, oxidoreductase activity, acting on the CH-CH group of donors, acyl-CoA dehydrogenase activity

Gene Ontology:
Function: flavin adenine dinucleotide binding; oxidoreductase activity, acting on the CH-CH group of donors; acyl-CoA dehydrogenase activity
Process: oxidation-reduction process; metabolic process